A compound

## Properties
  Formula: C75H112O36
  Exact mass: 1588.6933
  Mol weight: 1589.6702

## Classification
  Phytochemical compounds > Terpenoids > Triterpenoids (C30) > Dammarenes

This compound is Onjisaponin F.
KEGG compound C17417
Also called: Polygalasaponin XXXI

## Cross-references
  PubChem: 96023767
  ChEBI: 81073
  NIKKAJI: J724.484C
